C1c-C5a:N1b+*-*+O5a:C1b+C5a-C1b+C6a; C5a-C6a:N1b+*-*+O6a:C1c+O5a-C5a+O6a
KEGG reaction class RC01761 (atom-type changes at the reaction centre, the different atoms and the matched atoms)

Substrate-product pairs:
- (1R)-Glutathionyl-(2R)-hydroxy-1,2-dihydronaphthalene / (1R,2R)-3-[(1,2-Dihydro-2-hydroxy-1-naphthalenyl)thio]-2-oxopropanoic acid

Reactions:
- (1R)-Glutathionyl-(2R)-hydroxy-1,2-dihydronaphthalene <=> (1R,2R)-3-[(1,2-Dihydro-2-hydroxy-1-naphthalenyl)thio]-2-oxopropanoic acid (R07007)
